Pathway: (R)-pantothenate biosynthesis
Organism: Maricaulis maris (strain MCS10) (Caulobacter maris)

Class: Cofactor biosynthesis

Sub-pathway: (R)-pantoate from 3-methyl-2-oxobutanoate
Step 1 of 2: 3-methyl-2-oxobutanoate hydroxymethyltransferase, gene panB (Mmar10_1200), UniProt Q0AQE4, EC 2.1.2.11
  (6R)-5,10-methylene-5,6,7,8-tetrahydrofolate + 3-methyl-2-oxobutanoate + H2O = 2-dehydropantoate + (6S)-5,6,7,8-tetrahydrofolate [RHEA:11824]
  Cofactors: Mg(2+)
  Location: Cytoplasm
  Evidence for the pathway: by sequence model

Sub-pathway: beta-alanine from L-aspartate
Step 1 of 1: Aspartate 1-decarboxylase, gene panD (Mmar10_2123), UniProt Q0AMS2, EC 4.1.1.11
  L-aspartate + H(+) = beta-alanine + CO2 [RHEA:19497]
  Cofactors: pyruvate
  Location: Cytoplasm
  Evidence for the pathway: by sequence model

Sub-pathway: (R)-pantothenate from (R)-pantoate and beta-alanine
Step 1 of 1: Pantothenate synthetase, gene panC (Mmar10_1721), UniProt Q0ANX4, EC 6.3.2.1
  (R)-pantoate + beta-alanine + ATP = (R)-pantothenate + AMP + diphosphate + H(+) [RHEA:10912]
  Location: Cytoplasm
  Function: Catalyzes the condensation of pantoate with beta-alanine in an ATP-dependent reaction via a pantoyl-adenylate intermediate.
  Evidence for the pathway: by sequence model
